Organism: Saccharomyces cerevisiae S288C
General function: regulation of mitotic spindle elongation
Specific function: Essential for the control of the cell cycle at the G2/M (mitosis) transition. Interacts with the CDC2 protein kinase to form MPF. G2/M cyclins accumulate steadily during G2 and are abruptly destroyed at mitosis.

Pathways:
Stress-activated signalling pathways: cell wall stress test 1 (PW007861); Stress-activated signalling pathways: high osmolarity test 1 (PW002773)

Gene Ontology:
Function: cytoplasm; cell division; positive regulation of spindle pole body separation; mitotic nuclear division; cyclin-dependent protein serine/threonine kinase regulator activity; regulation of cyclin-dependent protein serine/threonine kinase activity; G2/M transition of mitotic cell cycle; spindle; spindle pole body; negative regulation of protein dephosphorylation; regulation of mitotic spindle elongation; nucleus; cellular bud neck

Protein: G2/mitotic-specific cyclin-2 (CLB2, YPR119W, UniProt P24869)